Pathway figure: GIP Receptor in the CNS for the Pathogenesis of Obesity
Paper: The Role of GIP Receptor in the CNS for the Pathogenesis of Obesity. Makoto Fukuda. Diabetes. 2021 Sep;70(9):1929-1937. PMC8576424, F2
Candidate Homo sapiens genes, from OCR of the figure and alias matching: GIP, GIPR, SOCS3
Candidate Mus musculus genes, from OCR of the figure and alias matching: Gip, Gipr, Socs3

Caption: A model depicting a molecular mechanism involved in the actions of brain GIP signaling. Increased GIP associated with obesity activates the GIP receptor expressed by the hypothalamus, which in turn stimulates the cAMP-EPAC-RAP1 signaling cascade. Activation of the pathway results in the induction of SOCS3 and reduces neural leptin and insulin actions, thereby mediating dietary obesity. EPAC, the exchange factor directly activated by cAMP; GIP, glucose-dependent insulinotropic polypeptide (or gastric inhibitory polypeptide); SOCS3, suppressor of cytokine signaling 3.
